Type: protein
Organism: Homo sapiens

Targets:
1. [this protein] up-regulates ACIN1 by phosphorylation at Ser1180. PMID 18559500
2. [this protein] up-regulates the activity of LGMN by phosphorylation at Ser226. PMID 28826672
3. [this protein] up-regulates the activity of SRSF1 by phosphorylation. PMID 33602301
4. [this protein] increases the expression of CCND1 by transcriptional regulation (indirect). PMID 19592491

Regulator: SRPK2
Identifier: P78362
Protein name: SRSF protein kinase 2